CCN family member 5
KEGG ortholog K23089
Symbol: CCN5, WISP2

Functional classification
  KEGG Orthology (KO) > Brite Hierarchies > Protein families: genetic information processing > Membrane trafficking
  Membrane trafficking > Endocytosis > Others > Insulin-like growth factor-binding proteins

Genes in model organisms
  Homo sapiens (human): CCN5
  Mus musculus (house mouse): Ccn5
  Rattus norvegicus (rat): Ccn5
  Danio rerio (zebrafish): ccn5

Cross-references
  GO: 0005520 0005178 0008201

References
  Pennica D et al. WISP genes are members of the connective tissue growth factor family that are up-regulated in wnt-1-transformed cells and aberrantly expressed in human colon tumors. Proc Natl Acad Sci U S A 95:14717-22 (1998) PMID:9843955
